ZYG11B: innate immunity interactions
Curated in InnateDB. Organism: Homo sapiens.

- CUL3 interacts with ZYG11B (physical association). anti tag coimmunoprecipitation, epithelial cell, embryonic kidney cell line, PMID 21145461
- ZYG11B interacts with ELAVL1 (physical association; ZYG11B rna). anti bait coimmunoprecipitation, epithelial cell, cervical cancer cell line, PMID 19322201
- ZYG11B interacts with NEDD8 (physical association). affinity chromatography technology, PMID 21145461; anti tag coimmunoprecipitation, epithelial cell, embryonic kidney cell line, PMID 21145461